Organism: Homo sapiens
Source: TRRUST v2
Content: regulatory links found by sentence-based text mining and checked by hand

Activated targets (10):
- ATF3 (activating transcription factor 3): PMID 18755691
- NOS2 (nitric oxide synthase 2): PMID 12590140, 23831683
- PMAIP1 (phorbol-12-myristate-13-acetate-induced protein 1): PMID 22718761
- CDKN1A (cyclin dependent kinase inhibitor 1A): PMID 12740910, 18822210, 23085750, 15172991, 22277651
- DAPK2 (death associated protein kinase 2): PMID 18521079
- PSG5 (pregnancy specific beta-1-glycoprotein 5): PMID 21799854, 23418492, 9083102
- PSG3 (pregnancy specific beta-1-glycoprotein 3): PMID 21799854
- CGB5 (chorionic gonadotropin subunit beta 5): PMID 21799854
- CERS2 (ceramide synthase 2): PMID 22169644
- LAMA1 (laminin subunit alpha 1): PMID 17141338

Repressed targets (3):
- CCND1 (cyclin D1): PMID 18822210
- MMP9 (matrix metallopeptidase 9): PMID 17071613, 22211962
- PTTG1 (PTTG1 regulator of sister chromatid separation, securin): PMID 20116377, 23977008

Targets, direction not stated (7):
- KRT12 (keratin 12): PMID 12407152
- IGF1R (insulin like growth factor 1 receptor): PMID 15131018
- TXNIP (thioredoxin interacting protein): PMID 19808645
- CDH1 (cadherin 1): PMID 16702959, 22277651
- ASAH1 (N-acylsphingosine amidohydrolase 1): PMID 16500425
- TFPI2 (tissue factor pathway inhibitor 2): PMID 18053161
- LTC4S (leukotriene C4 synthase): PMID 10722737

Transcription factor: KLF6 (KLF transcription factor 6)
